RhaS regulon
Tolumonas auensis DSM 9187, RegPrecise 3

Biological process: Rhamnose utilization
Effector: Rhamnose
Regulator family: AraC
Regulator locus tag: Tola_1044
Regulog: RhaS - Psychromonadaceae/Aeromonadales
Regulator type: Transcription factor
Regulation mode: activator
Size: 8 genes in 4 operons
Method: comparative genomics reconstruction; positions are relative to the first gene's start codon

Regulated operons:
- rhaB-rhaA-rhaT-rhaM. Site: TTCTTGGTTTTTATGCCA-(15)-TGGCATAGGAAAAAAGGT at -106 (score 9.1). Genes: rhaB (Tola_1043): Rhamnulokinase (EC 2.7.1.5); rhaA (Tola_1042): L-rhamnose isomerase (EC 5.3.1.14); rhaT (Tola_1041): L-rhamnose:proton symporter; rhaM (Tola_1040): L-rhamnose mutarotase.
- rhaD. Site: TCCTTGGAAATACTGCCA-(15)-TGGCCAATAGCTGAAGGT at -158 (score 9). Genes: rhaD (Tola_1034): Rhamnulose-1-phosphate aldolase (EC 4.1.2.19).
- rhaZ. Site: TTCTTGAGAAAAATGCCA-(15)-TGGCAGATTAATTAAGGT at -111 (score 7.4). Genes: rhaZ (Tola_1045): L-lactaldehyde reductase.
- Tola_1038-rhmA. Site: ATCTCCCTGAAAACGCCA-(15)-TGGCATAGAGACGAAAGT at -154 (score 7.5). Genes: Tola_1038: Putative rhamnoside transporter; rhmA (Tola_1037): alpha-L-rhamnosidase.
